# Mis;T
Organism: Homo sapiens
Source: CancerGeneCensus, mutation type

Members (13):
- ABL1, BCL6, BIRC6, CRLF2, ESR1, FGFR2, FGFR3, LYN, NTRK2, PIM1, PLCG1, SETBP1, SOS1